Ortholog: flocculation protein FLO11
KEGG ortholog K19851
Symbol: FLO11

Pathways
MAPK signaling pathway - yeast (map04011)

Genes in model organisms
Saccharomyces cerevisiae (budding yeast): FLO11

References
Lo WS and Dranginis AM. FLO11, a yeast gene related to the STA genes, encodes a novel cell surface flocculin. J Bacteriol 178:7144-51 (1996) PMID:8955395
Bayly JC et al. Characteristics of Flo11-dependent flocculation in Saccharomyces cerevisiae. FEMS Yeast Res 5:1151-6 (2005) doi:10.1016/j.femsyr.2005.05.004
